Pyridoxal 5'-phosphate salvage in Mycobacterium sp. (strain MCS)

Class: Cofactor metabolism

Sub-pathway: pyridoxal 5'-phosphate from pyridoxamine 5'-phosphate
Step 1 of 1: Pyridoxine/pyridoxamine 5'-phosphate oxidase, gene pdxH (Mmcs_4458), UniProt Q1B3H2, EC 1.4.3.5
  pyridoxamine 5'-phosphate + O2 + H2O = pyridoxal 5'-phosphate + H2O2 + NH4(+) [RHEA:15817]
  pyridoxine 5'-phosphate + O2 = pyridoxal 5'-phosphate + H2O2 [RHEA:15149]
  Cofactors: FMN
  Function: Catalyzes the oxidation of either pyridoxine 5'-phosphate (PNP) or pyridoxamine 5'-phosphate (PMP) into pyridoxal 5'-phosphate (PLP).
  Evidence for the pathway: by sequence model

Sub-pathway: pyridoxal 5'-phosphate from pyridoxine 5'-phosphate
Step 1 of 1: Pyridoxine/pyridoxamine 5'-phosphate oxidase, gene pdxH (Mmcs_4458), UniProt Q1B3H2, EC 1.4.3.5
  pyridoxamine 5'-phosphate + O2 + H2O = pyridoxal 5'-phosphate + H2O2 + NH4(+) [RHEA:15817]
  pyridoxine 5'-phosphate + O2 = pyridoxal 5'-phosphate + H2O2 [RHEA:15149]
  Cofactors: FMN
  Function: Catalyzes the oxidation of either pyridoxine 5'-phosphate (PNP) or pyridoxamine 5'-phosphate (PMP) into pyridoxal 5'-phosphate (PLP).
  Evidence for the pathway: by sequence model
